MNXR137649: Endotoxin Synthesis (lauroyl transferase)

Reaction: Kdo8N-lipid IV(A) (MNXM11943) + Dodecanoyl-ACP (MNXM726235) = Kdo8N-lipid IV(A) with laurate (MNXM11944) + ACP (MNXM740696)
Not balanced or not checked.
Compounds:
- Kdo8N-lipid IV(A) (MNXM11943; seedM:cpd17023)
- Dodecanoyl-ACP (MNXM726235; seedM:cpd11468)
- Kdo8N-lipid IV(A) with laurate (MNXM11944; seedM:cpd17024)
- ACP (MNXM740696; seedM:cpd11493)

The same reaction in each source database:
- ModelSEED rxn13695 (Endotoxin Synthesis (lauroyl transferase); EDTXS5): Dodecanoyl-ACP + Kdo8N-lipid IV(A) = ACP + Kdo8N-lipid IV(A) with laurate
